Pathway figure: Anti-apoptotic mechanism of survival and growth of serum-starved 5637 human bladder carcinoma cells
Paper: Signal Transduction of Fertilization in Frog Eggs and Anti-Apoptotic Mechanism in Human Cancer Cells: Common and Specific Functions of Membrane Microdomains. Ken-Ichi Sato. Open Biochem J. 2008;2:49-59. PMC2570554, F4
Possible Homo sapiens genes, matched automatically to the figure's text: HBEGF, HGF, CBL, SRC, BAD

Caption: Anti-apoptotic mechanism of survival and growth of serum-starved 5637 human bladder carcinoma cells. Serum starvation signal may trigger both non-genomic (e.g. catalytic and/or physical protein interactions) and genomic responses (gene expression and/or protein synthesis) in 5637 cells. At early phase of signal transduction, activation of Src by unknown mechanism, activation of MT1-MMP by tyro-sine phosphorylation and/or increased protein expression, secretion of soluble HB-EGF into the culture medium, and proteolysis of uroplakin III are operating. Secreted HB-EGF binds to and activates EGFR/kinase. Src may also be activated under the control of EGFR. Src and EGFR phosphorylate β-subunit of HGFR/c-Met (p145) on tyrosine residues 1003, 1234, and 1235. These phosphotyrosine residues in β-subunit of HGFR/c-Met may be responsible for up-regulating anti-apoptotic ability of cells through PI 3-kinase-Akt pathway and/or Grb2-Sos-Ras-MAPK pathway: the former contributes to phosphorylation and inactivation of BAD, a pro-apoptotic component of Bcl-2 family, and the latter contributes to induction of Bcl-2 and Bcl-xL, both of which are anti-apoptotic components of Bcl-2 family. These components act positively or negatively on cytochrome c oxidase, which will be released from mitochondria upon mitochondria-mediated apoptosis in response to metabolically sensed death signals (i.e. serum starvation). Cytochrome c oxidase, if released, promotes sequential activation of caspase 9 and caspase 3/7, latter of which directly contributes to apoptotic cellular processes. Thus, serum-independent survival and growth of 5637 cells may involve suppression of pro-apoptotic pathway and/or activation of anti-apoptotic pathway
